Organism: Homo sapiens

Regulation collected from pathway and interaction resources:
CUL5+ELOB+ELOC+RNF7 complex inhibits [this gene product] [SIGNOR; PMID 17138568]
MADCAM1 (Mucosal addressin cell adhesion molecule 1) acts on [this gene product] [Cellinker; PMID 32589946]
MXRA5 (Matrix-remodeling-associated protein 5) acts on [this gene product] [Cellinker, Wojtowicz2020; PMID 32822567]
NCR1 (Natural cytotoxicity triggering receptor 1) acts on [this gene product] [Cellinker; PMID 32589946]
NRG1 (Pro-neuregulin-1, membrane-bound isoform) acts on [this gene product] [Cellinker, Wojtowicz2020; PMID 32822567]
NRP2 (Neuropilin-2) acts on [this gene product] [Cellinker; PMID 32589946]
NTRK3 (NT-3 growth factor receptor) acts on [this gene product] [Cellinker; PMID 32589946]
PTPRO (Receptor-type tyrosine-protein phosphatase O) acts on [this gene product] [Cellinker; PMID 32589946]
[this gene product] ([this gene product]) acts on [this gene product] [Cellinker; PMID 32822567]
SIGLEC9 (Sialic acid-binding Ig-like lectin 9) acts on [this gene product] [Cellinker, Wojtowicz2020; PMID 32822567]
SOCS3 (Suppressor of cytokine signaling 3) inhibits [this gene product] [InnateDB, SIGNOR; PMID 17138568]
Binding partners, no direction known: GRB2 [HPRD, SPIKE; PMID 8188688, 17474147]; PTPN11 [HPRD, InnateDB; PMID 10499918, 17138568]

Intercellular roles and location: adhesion, cell adhesion, cell surface, plasma membrane, plasma membrane transmembrane, transmembrane, transmembrane predicted

Target: SIGLEC7
Identifier: Q9Y286
Protein name: Sialic acid-binding Ig-like lectin 7